CLDN5 (claudin 5)
Homo sapiens, CollecTRI2

Regulator class: other regulator or complex
Content: signed links from curated resources and from text mining of abstracts (ExTRI2); counts in brackets are statements of an increase or a decrease

Activated targets (2):
- CLDN1 (claudin 1): GOA
- CLDN15 (claudin 15): GOA

Repressed targets (1):
- CLDN2 (claudin 2): GOA
